# Pseudohypoaldosteronism, Type I, Autosomal Dominant
Organism: Homo sapiens
Source: DisGeNet, disease

Members (9):
1. GNAS, KLHL3, NR3C2, SCNN1A, SCNN1B, SCNN1G, STX16, WNK1, WNK4